ALDH1A3-AS1 (Homo sapiens): relations recorded in Comparative Toxicogenomics Database

ALDH1A3-AS1 is affected by sodium arsenite [PMID 34032870]; titanium dioxide [PMID 34973136].